Pathway figure: Post-Embryonic Transcriptomes of the Prawn Macrobrachium rosenbergii: Multigenic Succession through Metamorphosis
Paper: Post-Embryonic Transcriptomes of the Prawn Macrobrachium rosenbergii: Multigenic Succession through Metamorphosis. Tomer Ventura, et al. PLoS One. 2013;8(1):e55322. PMC3555924, F3

Caption: Cell cycle (A) and DNA replication (B) pathways, Hedgehog (C) and Wnt (D) signaling pathways all have higher representation in larvae than in PLs, while in the insect hormone synthesis pathway (E), the expression pattern is more ambiguous. KO terms present in KEGG pathways but absent in the M. rosenbergii developmental transcriptome are highlighted in purple. KO terms with ≥2-fold over-expression in larvae are in green, and in pale green when the ratio falls between 1.5 and 2. Yellow denotes KO terms found in our transcriptome showing no differential representation between larvae and PLs. Red denotes KO terms with ≥2-fold over-expression in PLs, changing to pink when the ratio falls between 1.5 and 2. Blue denotes ambiguous expression between larvae and PLs. Hedgehog and Wnt signaling pathways include Patched receptor (Ptc), Wnt5 and Frizzled, whose encoding transcripts were validated using real-time RT-PCR (C and D).
